bis(maleimido)ethane
Rattus norvegicus, Comparative Toxicogenomics Database, MeSH C412320

Interactions in context:
- [bis(maleimido)ethane binds to VDAC1 protein] which binds to VDAC1 protein (PMID 20192921)
